Human-GEM: Biopterin metabolism
Organism: Homo sapiens
27 reactions and 12 genes.

1. GTP 7,8-8,9-dihydrolase (MAR04160), EC 3.5.4.16
   GTP + H2O -> 6-[(1S,2R)-1,2-dihydroxy-3-triphosphooxypropyl]-7,8-dihydropterin + formate + H+  (cytosol)
   Genes: GCH1
   Evidence: PMID 10727395

2. 6-pyruvoyltetrahydropterin synthase (MAR04163), EC 4.2.3.12
   6-[(1S,2R)-1,2-dihydroxy-3-triphosphooxypropyl]-7,8-dihydropterin -> 6-pyruvoyltetrahydropterin + triphosphate  (cytosol)
   Genes: PTS
   Evidence: PMID 7493990

3. tetrahydrobiopterin:NADP+ oxidoreductase (6-pyruvoyltetrahydropterin-forming) (MAR04165), EC 1.1.1.153
   6-pyruvoyltetrahydropterin + 2 H+ + 2 NADPH <-> 2 NADP+ + tetrahydrobiopterin  (cytosol)
   Genes: SPR

4. 5,6,7,8-tetrahydrobiopterin:NADP+ oxidoreductase (MAR04523), EC 1.5.1.34
   dihydrobiopterin + H+ + NADPH <-> NADP+ + tetrahydrobiopterin  (cytosol)
   Genes: QDPR
   Evidence: PMID 7317032

5. L-Tryptophan, Tetrahydrobiopterin:Oxygen Oxidoreductase (5-Hydroxylating) (MAR02119), EC 1.14.16.4
   O2 + tetrahydrobiopterin + tryptophan -> 5-hydroxy-L-tryptophan + dihydrobiopterin + H2O  (cytosol)
   Genes: TPH1 or TPH2

6. 5-methyl-THF to 5,10-methylene-THF conversion (MAR08740)
   5-methyl-THF + dihydrobiopterin -> 5,10-methylene-THF + tetrahydrobiopterin  (cytosol)

7. 6-Lactoyl-5,6,7,8-tetrahydropterin:NADP+ 2'-oxidoreductase (MAR04166), EC 1.1.1.153, 1.1.1.220
   6-pyruvoyltetrahydropterin + H+ + NADPH -> 6-lactoyl-5,6,7,8-tetrahydropterin + NADP+  (cytosol)
   Genes: SPR
   Evidence: PMID 1883349, 2511841

8. tetrahydrobiopterin:NADP+ oxidoreductase (MAR04167), EC 1.1.1.153
   6-lactoyl-5,6,7,8-tetrahydropterin + H+ + NADPH -> NADP+ + tetrahydrobiopterin  (cytosol)
   Genes: SPR
   Evidence: PMID 1883349

9. 7,8-dihydroneopterin-3'-triphosphate phosphohydrolase (alkaline optimum) (MAR04816), EC 3.1.3.1
   6-[(1S,2R)-1,2-dihydroxy-3-triphosphooxypropyl]-7,8-dihydropterin + 3 H2O -> dihydroneopterin + 2 H+ + 3 Pi  (cytosol)
   Genes: ALPL or ALPP or ALPG or ALPI
   Evidence: PMID 1730777

10. GTP cyclohydrolase (MAR04817), EC 3.5.4.16
   2,5-diamino-6-(5-triphosphoryl-3,4-trihydroxy-2-oxopentyl)-amino-4-oxopyrimidine <-> 6-[(1S,2R)-1,2-dihydroxy-3-triphosphooxypropyl]-7,8-dihydropterin + H2O  (cytosol)
   Genes: GCH1
   Evidence: PMID 10727395

11. GTP 7,8-8,9-dihydrolase (MAR04162), EC 3.5.4.16
   GTP + H2O -> 6-[(1S,2R)-1,2-dihydroxy-3-triphosphooxypropyl]-7,8-dihydropterin + formate + H+  (nucleus)
   Genes: GCH1
   Evidence: PMID 10727395

12. GTP cyclohydrolase (MAR04818), EC 3.5.4.16
   2,5-diamino-6-(5-triphosphoryl-3,4-trihydroxy-2-oxopentyl)-amino-4-oxopyrimidine <-> 6-[(1S,2R)-1,2-dihydroxy-3-triphosphooxypropyl]-7,8-dihydropterin + H2O  (nucleus)
   Genes: GCH1
   Evidence: PMID 10727395

13. 6-pyruvoyltetrahydropterin synthase (MAR08738), EC 4.2.3.12
   6-[(1S,2R)-1,2-dihydroxy-3-triphosphooxypropyl]-7,8-dihydropterin -> 6-pyruvoyltetrahydropterin + triphosphate  (nucleus)

14. tetrahydrobiopterin:NADP+ oxidoreductase (6-pyruvoyltetrahydropterin-forming) (MAR08739), EC 1.1.1.153
   6-pyruvoyltetrahydropterin + 2 H+ + 2 NADPH -> 2 NADP+ + tetrahydrobiopterin  (nucleus)
   Genes: SPR

15. GTP 8,9-hydrolase (MAR04169), EC 3.5.4.16
   GTP + H2O -> formamidopyrimidine nucleoside triphosphate  (cytosol)
   Genes: GCH1
   Evidence: PMID 10727395

16. formamidopyrimidine nucleoside triphosphate amidohydrolase (MAR04833), EC 3.5.4.16
   formamidopyrimidine nucleoside triphosphate + H2O -> 2,5-diaminopyrimidine nucleoside triphosphate + formate + H+  (cytosol)
   Genes: GCH1
   Evidence: PMID 10727395

17. 2,5-diaminopyrimidine nucleoside triphosphate mutase (MAR04835), EC 3.5.4.16
   2,5-diamino-6-(5-triphosphoryl-3,4-trihydroxy-2-oxopentyl)-amino-4-oxopyrimidine <-> 2,5-diaminopyrimidine nucleoside triphosphate  (cytosol)
   Genes: GCH1
   Evidence: PMID 10727395

18. GTP 8,9-hydrolase (MAR04170), EC 3.5.4.16
   GTP + H2O -> formamidopyrimidine nucleoside triphosphate  (nucleus)
   Genes: GCH1
   Evidence: PMID 10727395

19. formamidopyrimidine nucleoside triphosphate amidohydrolase (MAR04834), EC 3.5.4.16
   formamidopyrimidine nucleoside triphosphate + H2O -> 2,5-diaminopyrimidine nucleoside triphosphate + formate + H+  (nucleus)
   Genes: GCH1
   Evidence: PMID 10727395

20. 2,5-diaminopyrimidine nucleoside triphosphate mutase (MAR04836), EC 3.5.4.16
   2,5-diamino-6-(5-triphosphoryl-3,4-trihydroxy-2-oxopentyl)-amino-4-oxopyrimidine <-> 2,5-diaminopyrimidine nucleoside triphosphate  (nucleus)
   Genes: GCH1
   Evidence: PMID 10727395

21. 4a-hydroxytetrahydrobiopterin dehydratase (4alpha-hydroxytetrahydrobiopterin) (MAR04539), EC 4.2.1.96
   4alpha-hydroxytetrahydrobiopterin <-> H2O + O2-4a-cyclic-tetrahydrobiopterin  (cytosol)
   Genes: PCBD2 or PCBD1
   Evidence: PMID 10727395, 8921004

22. 4a-hydroxytetrahydrobiopterin dehydratase (O2-4a-cyclic-tetrahydrobiopterin) (MAR04541), EC 4.2.1.96
   O2-4a-cyclic-tetrahydrobiopterin <-> quinonoid dihydrobiopterin  (cytosol)
   Genes: PCBD2 or PCBD1

23. 4a-hydroxytetrahydrobiopterin hydro-lyase (MAR04543), EC 4.2.1.96
   4alpha-hydroxytetrahydrobiopterin <-> H2O + quinonoid dihydrobiopterin  (cytosol)
   Genes: PCBD2 or PCBD1
   Evidence: PMID 1988938, 1355046, 10727395

24. 4a-hydroxytetrahydrobiopterin dehydratase (4alpha-hydroxytetrahydrobiopterin) (MAR04540), EC 4.2.1.96
   4alpha-hydroxytetrahydrobiopterin <-> H2O + O2-4a-cyclic-tetrahydrobiopterin  (nucleus)
   Genes: PCBD2 or PCBD1
   Evidence: PMID 10727395, 8921004

25. 4a-hydroxytetrahydrobiopterin dehydratase (O2-4a-cyclic-tetrahydrobiopterin) (MAR04542), EC 4.2.1.96
   O2-4a-cyclic-tetrahydrobiopterin <-> quinonoid dihydrobiopterin  (nucleus)
   Genes: PCBD2 or PCBD1
   Evidence: PMID 8921004

26. 4a-hydroxytetrahydrobiopterin hydro-lyase (MAR04544), EC 4.2.1.96
   4alpha-hydroxytetrahydrobiopterin <-> H2O + quinonoid dihydrobiopterin  (nucleus)
   Genes: PCBD2 or PCBD1
   Evidence: PMID 1988938, 1355046, 10727395

27. 4a-hydroxytetrahydrobiopterin hydro-lyase (MAR08538), EC 4.2.1.96
   4alpha-hydroxytetrahydrobiopterin -> dihydrobiopterin + H2O  (cytosol)
   Genes: PCBD2 or PCBD1